Curated chemical-gene interactions, Comparative Toxicogenomics Database
Organism: organism not stated

Interactions in context:
- the compound promotes the reaction [HGF protein results in increased expression of PTGS2 mRNA] (PMID 14751415)
- the compound promotes the reaction [HGF protein results in increased expression of PTGS2 protein] (PMID 14751415)
- HGF protein inhibits the reaction [the compound results in increased expression of IL1B protein] (PMID 14751415)
- HGF protein promotes the reaction [the compound results in increased expression of PTGS2 mRNA] (PMID 14751415)
- HGF protein promotes the reaction [the compound results in increased expression of PTGS2 protein] (PMID 14751415)

Compound: Ceruletide (MeSH D002108)
